Organism: Staphylococcus epidermidis (strain ATCC 12228 / FDA PCI 1200)

Sub-pathway: D-xylulose 5-phosphate from L-arabinose (bacterial route)
Step 2 of 3: Ribulokinase, gene araB (SE_1914), UniProt Q8CRC6, EC 2.7.1.16
  D-ribulose + ATP = D-ribulose 5-phosphate + ADP + H(+) [RHEA:17601]
  L-ribulose + ATP = L-ribulose 5-phosphate + ADP + H(+) [RHEA:22072]
  Evidence for the pathway: by sequence model

Pathway: L-arabinose degradation via L-ribulose (carbohydrate degradation) in Staphylococcus epidermidis (strain ATCC 12228 / FDA PCI 1200).
